Pathway: coenzyme A biosynthesis
Organism: Staphylococcus aureus (strain COL)

Class: Cofactor biosynthesis

Sub-pathway: CoA from (R)-pantothenate
Step 1 of 5: Type II pantothenate kinase, gene coaW (SACOL2122), UniProt Q5HE70, EC 2.7.1.33
  (R)-pantothenate + ATP = (R)-4'-phosphopantothenate + ADP + H(+) [RHEA:16373]
  Location: Cytoplasm
  Function: Catalyzes the phosphorylation of pantothenate (Pan), the first step in CoA biosynthesis.
  Evidence for the pathway: by sequence model
Step 4 of 5: Phosphopantetheine adenylyltransferase, gene coaD (SACOL1134), UniProt Q5HGV9, EC 2.7.7.3
  (R)-4'-phosphopantetheine + ATP + H(+) = 3'-dephospho-CoA + diphosphate [RHEA:19801]
  Cofactors: Mg(2+)
  Location: Cytoplasm
  Function: Reversibly transfers an adenylyl group from ATP to 4'-phosphopantetheine, yielding dephospho-CoA (dPCoA) and pyrophosphate.
  Evidence for the pathway: by sequence model
Step 5 of 5: Dephospho-CoA kinase, gene coaE (SACOL1735), UniProt Q5HF85, EC 2.7.1.24
  3'-dephospho-CoA + ATP = ADP + CoA + H(+) [RHEA:18245]
  Location: Cytoplasm
  Evidence for the pathway: by sequence model
